TRPM6 (Homo sapiens): relations recorded in PhosphoSitePlus

TRPM6 controls phosphorylation of H2AC11 [PMID 15010469, 16319397, 21406692, 28784805]; H2AC13 [PMID 15010469, 16319397, 21406692, 28784805]; H2AC15 [PMID 15010469, 16319397, 21406692, 28784805]; H2AC16 [PMID 15010469, 16319397, 21406692, 28784805]; H2AC17 [PMID 15010469, 16319397, 21406692, 28784805]; H3C1 [PMID 15681610, 15846065, 17084365, 17644761, 17938195, 18617507 and 16 more]; H3C10 [PMID 15681610, 15846065, 17084365, 17644761, 17938195, 18617507 and 16 more]; H3C11 [PMID 15681610, 15846065, 17084365, 17644761, 17938195, 18617507 and 16 more]; H3C12 [PMID 15681610, 15846065, 17084365, 17644761, 17938195, 18617507 and 16 more]; H3C2 [PMID 15681610, 15846065, 17084365, 17644761, 17938195, 18617507 and 16 more]; H3C3 [PMID 15681610, 15846065, 17084365, 17644761, 17938195, 18617507 and 16 more]; H3C4 [PMID 15681610, 15846065, 17084365, 17644761, 17938195, 18617507 and 16 more]; H3C6 [PMID 15681610, 15846065, 17084365, 17644761, 17938195, 18617507 and 16 more]; H3C7 [PMID 15681610, 15846065, 17084365, 17644761, 17938195, 18617507 and 16 more]; H3C8 [PMID 15681610, 15846065, 17084365, 17644761, 17938195, 18617507 and 16 more]; H4C1 [PMID 17644761, 28784805, 30270107]; H4C11 [PMID 17644761, 28784805, 30270107]; H4C12 [PMID 17644761, 28784805, 30270107]; H4C13 [PMID 17644761, 28784805, 30270107]; H4C14 [PMID 17644761, 28784805, 30270107]; H4C15 [PMID 17644761, 28784805, 30270107]; H4C16 [PMID 17644761, 28784805, 30270107]; H4C2 [PMID 17644761, 28784805, 30270107]; H4C3 [PMID 17644761, 28784805, 30270107]; H4C4 [PMID 17644761, 28784805, 30270107].
TRPM6 controls phosphorylation of H4C5 [PMID 17644761, 28784805, 30270107]; H4C6 [PMID 17644761, 28784805, 30270107]; H4C8 [PMID 17644761, 28784805, 30270107]; H4C9 [PMID 17644761, 28784805, 30270107].